MNXR156494: Lipopolysaccharide with a long O-antigenconsisting of 15 repeat unitsgroup O:2 export

Reaction: Extracellular lipopolysaccharide group O:2 with a long O antigen polysaccharide (MNXM1092108) [side 1] = Extracellular lipopolysaccharide group O:2 with a long O antigen polysaccharide (MNXM1092108) [side 2]
Mass and charge balanced. Transport between compartments.

The same reaction in each source database:
- BiGG EX_LPS2__L_e (Lipopolysaccharide with a long O-antigenconsisting of 15 repeat unitsgroup O:2 export): Extracellular lipopolysaccharide group O:2 with a long O antigen polysaccharide [model boundary] = Extracellular lipopolysaccharide group O:2 with a long O antigen polysaccharide [extracellular]
- BiGG LPS2TL (Lipopolysaccharide with long O-antigen consisting of 25 repeat units group O:2 lpt translocase via ATP binding cassette): Extracellular lipopolysaccharide group O:2 with a long O antigen polysaccharide [extracellular] = Extracellular lipopolysaccharide group O:2 with a long O antigen polysaccharide [periplasm]
